Interhepatic duct development enabled by furinb Drer
GO-CAM causal activity model. Organism: Danio rerio.

Activities:
1. activity of furinb [mutant phenotype: PMID 36017776]
   is causally upstream of or within intrahepatic bile duct development [mutant phenotype: PMID 36017776]

Gene products: furinb